One subsystem of Pseudomonas aeruginosa UCBPP-PA14 (BioModels MODEL2106110001), a genome-scale metabolic model of Pseudomonas aeruginosa UCBPP-PA14: 16 reactions and 22 genes.

1. Shikimate dehydrogenase, EC 1.1.1.25, 1.1.1.282
   NADP + Shikimate ⇌ NADPH + H+ + 3-Dehydroshikimate  (cytosol)
   Genes: aroE

2. Phenylalanine transaminase, EC 2.6.1.1, 2.6.1.9, 2.6.1.5, 2.6.1.57, 2.6.1.58
   2-Oxoglutarate + L-Phenylalanine ⇌ L-Glutamate + Phenylpyruvate  (cytosol)
   Genes: phhC or tyrB

3. Prephenate dehydratase, EC 4.2.1.51, 4.2.1.91
   H+ + Prephenate ⇌ H2O + CO2 + Phenylpyruvate  (cytosol)
   Genes: pheA or pheC
   Note: *JAB 04/14/14 - made reversible according to MetaCyc and added P. aeru specific isozyme (PA3475)

4. 3-deoxy-D-arabino-heptulosonate 7-phosphate synthetase, EC 2.5.1.54, 4.1.2.15
   H2O + Phosphoenolpyruvate + D-Erythrose4-phosphate → Phosphate + H+ + DAHP  (cytosol)
   Genes: aroF-1 or aroF

5. 3-dehydroquinate synthase, EC 4.2.3.4, 4.6.1.3
   DAHP → Phosphate + H+ + 5-Dehydroquinate  (cytosol)
   Genes: aroB

6. 3-dehydroquinate dehydratase, irreversible, EC 4.2.1.10
   5-Dehydroquinate → H2O + 3-Dehydroshikimate  (cytosol)
   Genes: aroQ1 or aroQ2

7. Shikimate kinase, EC 2.7.1.71
   ATP + Shikimate ⇌ ADP + 3-phosphoshikimate  (cytosol)
   Genes: aroK

8. 3-phosphoshikimate 1-carboxyvinyltransferase, EC 2.5.1.19
   Phosphoenolpyruvate + 3-phosphoshikimate ⇌ Phosphate + H+ + 5-O--1-Carboxyvinyl-3-phosphoshikimate  (cytosol)
   Genes: PA14_23310

9. Chorismate synthase, EC 4.2.3.5
   5-O--1-Carboxyvinyl-3-phosphoshikimate → Phosphate + H+ + Chorismate  (cytosol)
   Genes: aroC

10. Anthranilate synthase, EC 4.1.3.27
   L-Glutamine + Chorismate → Pyruvate + L-Glutamate + H+ + Anthranilate  (cytosol)
   Genes: (phnA and phnB) or (trpE and trpG)

11. Anthranilate phosphoribosyltransferase, EC 2.4.2.18
   Anthranilate + PRPP → PPi + N-5-phosphoribosyl-anthranilate + H+  (cytosol)
   Genes: trpD
   Note: *JAB 01/31/14 - reaction written backwards in SEED, flipped, left irreversible even though MetaCyc says may be reversible

12. Phosphoribosylanthranilate isomerase, EC 5.3.1.24
   N-5-phosphoribosyl-anthranilate ⇌ 1-(2-carboxyphenylamino)-1-deoxyribulose 5-phosphate  (cytosol)
   Genes: trpF

13. indole-3-glycerol-phosphate synthase, EC 4.1.1.48
   H+ + 1-(2-carboxyphenylamino)-1-deoxyribulose 5-phosphate → H2O + CO2 + Indoleglycerol phosphate  (cytosol)
   Genes: trpC

14. tryptophan synthase (indoleglycerol phosphate), EC 4.2.1.20
   L-Serine + Indoleglycerol phosphate → H2O + L-Tryptophan + Glyceraldehyde3-phosphate  (cytosol)
   Genes: trpA and trpB

15. Chorismate mutase, EC 5.4.99.5
   Chorismate → Prephenate  (cytosol)
   Genes: pheA

16. Prephenate dehydrogenase, EC 1.3.1.12, 1.3.1.43, 1.3.1.52
   NAD + Prephenate → NADH + CO2 + p-hydroxyphenylpyruvate  (cytosol)
   Genes: PA14_23310

Genes: aroE, PA14_23310, phnA, phnB, trpE, trpG, trpA, trpB, phhC, tyrB, aroF-1, aroF, aroQ1, aroQ2, trpD, trpC, aroC, trpF, pheA, pheC, aroB, aroK

Subsystem: Phenylalanine, tyrosine and tryptophan biosynthesis